GLO2 (SGD:S000002680)
Organism: Saccharomyces cerevisiae S288C
Type: Gene Ontology causal activity model

Annotated activities:
- GLO2 has hydroxyacylglutathione hydrolase activity [PMID 9261170]
- GLO2 has hydroxyacylglutathione hydrolase activity; input (R)-S-lactoylglutathione [PMID 9261170]
- GLO2 acts in methylglyoxal catabolic process [PMID 9261170]
- GLO2 has zinc ion binding [PMID 30358795]
Other statements:
- (R)-S-lactoylglutathione
- GLO2 (located in cytoplasm) [PMID 9261170]